Reaction: indole (MNXM735090) [side 1] = indole (MNXM735090) [side 2]
Mass and charge balanced. Transport between compartments.
Compounds:
- indole (MNXM735090; chebi:16881), C8H7N, charge 0, SMILES C1=CC2=C(C=C1)NC=C2

The same reaction in each source database:
- BiGG: Indole [model boundary] = Indole [cytosol]
- BiGG: Indole [model boundary] = Indole [extracellular]
- BiGG: Indole [periplasm] = Indole [extracellular]
- BiGG: Indole [cytosol] = Indole [periplasm]
- MetaCyc: indole [inside] <=> indole [outside]
- ModelSEED: indol [inside] = indol [outside]
- VMH: Indole [extracellular] => Indole [periplasm]
- VMH: Indole [extracellular] => Indole [cytosol]

Names: Demand indole; Indole exchange; Indole transport via diffusion (extracellular to periplasm); Indole transport diffusion irreversible; indole diffusion; INDOLEtex; Indole transport via diffusion; TR_met896_c_m

Source identifiers: BiGG DM_indole_c, BiGG EX_indole_e, BiGG INDOLEtex, BiGG INDOLEtpp, MetaCyc TRANS-RXN0-563, ModelSEED rxn08751, ModelSEED rxn32149, VMH INDOLEtex, VMH INDOLEup
MetaNetX MNXR145298
